HNRNPUL1: innate immunity interactions
Curated in InnateDB. Organism: Homo sapiens.

RNF2 (RING1B) physically associates with HNRNPUL1 (physical association). anti bait coimmunoprecipitation, epithelial cell, prostate gland, PMID 24457600